An enzyme

Reaction:
  2-methylpropane-1,2-diol + NAD+ = 2-hydroxy-2-methylpropanal + NADH + H+

Reactions in KEGG:
  2-Methylpropane-1,2-diol + NAD+ <=> 2-Hydroxy-2-methylpropanal + NADH + H+ (R11338)

Substrates:
  2-methylpropane-1,2-diol; NAD+

Products:
  2-hydroxy-2-methylpropanal; NADH; H+

This enzyme is 2-methyl-1,2-propanediol dehydrogenase.
EC 1.1.1.400
Class: Oxidoreductases > Acting on the CH-OH group of donors > With NAD+ or NADP+ as acceptor
Systematic name: 2-methylpropane-1,2-diol:NAD+ 1-oxidoreductase
Also called: mpdB (gene name)

Comment:
  This bacterial enzyme is involved in the degradation pathways of the alkene 2-methylpropene and the fuel additive tert-butyl methyl ether (MTBE), a widely occurring groundwater contaminant.

Orthologs:
  2-methyl-1,2-propanediol dehydrogenase (mpdB, K20927)

History:
  EC 1.1.1.400 created 2016

References:
  Lopes Ferreira N et al. Genes involved in the methyl tert-butyl ether (MTBE) metabolic pathway of Mycobacterium austroafricanum IFP 2012. Microbiology 152:1361-74 (2006) PMID:16622053
  Kottegoda S et al. Metabolism of 2-methylpropene (isobutylene) by the aerobic bacterium Mycobacterium sp. strain ELW1. Appl Environ Microbiol 81:1966-76 (2015) PMID:25576605
